D-Glucarate Degradation

ModelSEED biochemistry holds 9 reactions in this class.

Broader classes: Sugar Acid Degradation; Sugar Derivative Degradation; Carboxylate Degradation; Secondary Metabolite Degradation; Degradation/Utilization/Assimilation

Pathways whose reactions all fall in this class (2):
- D-glucarate degradation I (7 reactions)
- D-glucarate degradation II (4 reactions)